conserved hypothetical protein (PA2986)

Organism: Pseudomonas aeruginosa PAO1
Location: Cytoplasmic Membrane
General function: lipoprotein transport, lipoprotein localization to outer membrane
Specific function: lipoprotein transporter activity

Gene Ontology
Component: integral component of membrane; membrane
Function: lipoprotein transporter activity
Process: lipoprotein transport; lipoprotein localization to outer membrane